A KEGG reference pathway (all organisms)

[Reactions]
* Long-chain acyl-CoA => Long-chain aldehyde. Reaction R02620: Long-chain aldehyde + CoA + NADP+ <=> Long-chain acyl-CoA + NADPH + H+ [EC 1.2.1.50, 1.2.1.-]. Catalysed by fatty acyl-CoA reductase (acr1, K28140).
* Long-chain aldehyde => Alkane. Reaction R09466: Long-chain aldehyde <=> Alkane + CO [EC 4.1.99.5]. Catalysed by aldehyde decarbonylase (CER1, K15404). Genes: Arabidopsis AT1G02190, CER1, AT2G37700, CER3.
* Reaction R09467: Alkane <=> Secondary alcohol. Catalysed by midchain alkane hydroxylase (MAH1, CYP96A15, K15405). Genes: Arabidopsis CYP96A15.
* Reaction R09468: Secondary alcohol <=> Ketone. Catalysed by midchain alkane hydroxylase (MAH1, CYP96A15, K15405). Genes: Arabidopsis CYP96A15.
* Reaction R09469: Ketone <=> Diketone.
* Reaction R13458: Long-chain aldehyde <=> Primary alcohol.
* Long-chain acyl-CoA + Primary alcohol => Wax ester. Reaction R13459: Long-chain acyl-CoA + Long-chain alcohol <=> CoA + Wax ester [EC 2.3.1.75]. Catalysed by wax synthase / diacylglycerol O-acyltransferase (tgs, wax-dgat, K00635); wax-ester synthase / diacylglycerol O-acyltransferase (WSD1, K15406); long-chain-alcohol O-fatty-acyltransferase (K28799). Genes: Arabidopsis AT1G72110, AT2G38995, AT3G49190, AT3G49200, AT3G49210, AT5G12420, AT5G16350, AT5G22490, WSD1, AT5G53380, FOP1, AT1G34490, AT1G34500, AT1G34520, AT5G51420, AT5G55320, AT5G55330, AT5G55340, AT5G55350, AT5G55360, AT5G55370, AT5G55380.
* Wax ester => Primary alcohol. Reaction R02042: Wax ester + H2O <=> Long-chain alcohol + Long-chain carboxylate [EC 3.1.1.50]. Enzyme: wax-ester hydrolase.
* Hexadecanoic acid => 16-Hydroxypalmitate. Reaction R09451: Hexadecanoic acid + [Reduced NADPH---hemoprotein reductase] + Oxygen <=> 16-Hydroxypalmitate + [Oxidized NADPH---hemoprotein reductase] + H2O [EC 1.14.14.80, 1.14.-.-]. Catalysed by fatty acid omega-hydroxylase (CYP86A4S, K15398); long-chain fatty acid omega-monooxygenase (CYP704B1, K20495). Genes: Arabidopsis CYP86A4, CYP86A7, CYP86A8, CYP86A2, CYP704B1.
* Feruloyl-CoA + 16-Hydroxypalmitate => 16-Feruloyloxypalmitate. Reaction R09106: Feruloyl-CoA + 16-Hydroxypalmitate <=> CoA + 16-Feruloyloxypalmitate [EC 2.3.1.188]. Catalysed by omega-hydroxypalmitate O-feruloyl transferase (HHT1, K15400). Genes: Arabidopsis AT1G03390, DCF, RWP1, FACT.
* Reaction R09448: 16-Hydroxypalmitate <=> 16-Oxopalmitate [EC 1.1.-.-]. Catalysed by fatty acid omega-hydroxy dehydrogenase (ACE, HTH, K15403). Genes: Arabidopsis HTH.
* Reaction R09457: 16-Oxopalmitate <=> Hexadecanedioate [EC 1.2.-.-].
* 16-Hydroxypalmitate => 10,16-Dihydroxyhexadecanoic acid. Reaction R09460: 16-Hydroxypalmitate + NADPH + Oxygen + H+ <=> 10,16-Dihydroxyhexadecanoic acid + NADP+ + H2O [EC 1.14.-.-]. Catalysed by cytochrome P450 family 77 subfamily A (CYP77A, K21995). Genes: Arabidopsis CYP77B1, UNE9, CYP77A6, CYP77A9, CYP77A4.
* (9Z)-Octadecenoic acid => 18-Hydroxyoleate. Reaction R09452: (9Z)-Octadecenoic acid + [Reduced NADPH---hemoprotein reductase] + Oxygen <=> 18-Hydroxyoleate + [Oxidized NADPH---hemoprotein reductase] + H2O [EC 1.14.14.80, 1.14.-.-]. Catalysed by long-chain fatty acid omega-monooxygenase (CYP86A1, K15401); long-chain fatty acid omega-monooxygenase (CYP704B1, K20495). Genes: Arabidopsis CYP86A1, CYP704B1.
* Reaction R09455: 18-Hydroxyoleate <=> 18-Oxooleate [EC 1.1.-.-]. Catalysed by fatty acid omega-hydroxy dehydrogenase (ACE, HTH, K15403). Genes: Arabidopsis HTH.
* Reaction R09458: 18-Oxooleate <=> Octadec-9-ene-1,18-dioic-acid [EC 1.2.-.-].
* 18-Hydroxyoleate => 9,10-Epoxy-18-hydroxystearate. Reaction R09463: 18-Hydroxyoleate + Lipid hydroperoxide <=> 9,10-Epoxy-18-hydroxystearate + Alcohol [EC 1.11.2.3]. Catalysed by peroxygenase (PXG, K17991). Genes: Arabidopsis AT1G23240, CLO4, AT1G70680, RD20, ATS1, AT5G29560, ATPXG2.
* 9,10-Epoxy-18-hydroxystearate => 9,10,18-Trihydroxystearate. Reaction R09464: 9,10-Epoxy-18-hydroxystearate + H2O <=> 9,10,18-Trihydroxystearate [EC 3.3.2.-].
* Docosanoic acid => 22-Hydroxydocosanoate. Reaction R09454: Docosanoic acid + NADPH + Oxygen + H+ <=> 22-Hydroxydocosanoate + NADP+ + H2O [EC 1.14.-.-]. Catalysed by fatty acid omega-hydroxylase (CYP86B1, K15402). Genes: Arabidopsis AT5G08250, CYP86B1.
* Reaction R09456: 22-Hydroxydocosanoate <=> 22-Oxodocosanoate [EC 1.1.-.-]. Catalysed by fatty acid omega-hydroxy dehydrogenase (ACE, HTH, K15403). Genes: Arabidopsis HTH.
* Reaction R09459: 22-Oxodocosanoate <=> Docosanedioate [EC 1.2.-.-].
* (9Z)-Octadecenoic acid => 9,10-Epoxystearate. Reaction R09462: (9Z)-Octadecenoic acid + Lipid hydroperoxide <=> 9,10-Epoxystearate + Alcohol [EC 1.11.2.3]. Catalysed by peroxygenase (PXG, K17991). Genes: Arabidopsis AT1G23240, CLO4, AT1G70680, RD20, ATS1, AT5G29560, ATPXG2.
* 9,10-Epoxystearate => 9,10-Epoxy-18-hydroxystearate. Reaction R09453: 9,10-Epoxystearate + NADPH + Oxygen + H+ <=> 9,10-Epoxy-18-hydroxystearate + NADP+ + H2O [EC 1.14.-.-]. Catalysed by fatty acid omega-hydroxylase (CYP94A1, K13407); fatty acid omega-hydroxylase (CYP94A5, K20769).
* 9,10-Epoxystearate => 9,10-Dihydroxystearate. Reaction R09465: 9,10-Epoxystearate + H2O <=> 9,10-Dihydroxystearate [EC 3.3.2.-].
* 9,10-Dihydroxystearate => 9,10,18-Trihydroxystearate. Reaction R09461: 9,10-Dihydroxystearate + NADPH + Oxygen + H+ <=> 9,10,18-Trihydroxystearate + NADP+ + H2O [EC 1.14.-.-]. Catalysed by fatty acid omega-hydroxylase (CYP94A1, K13407).
* Reaction R09474: Long-chain acyl-CoA <=> Wax ester [EC 2.3.1.20]. Catalysed by wax-ester synthase / diacylglycerol O-acyltransferase (WSD1, K15406); diacylglycerol/phytol O-acyltransferase (PES, K27538). Genes: Arabidopsis AT1G72110, AT2G38995, AT3G49190, AT3G49200, AT3G49210, AT5G12420, AT5G16350, AT5G22490, WSD1, AT5G53380, FOP1, PES1, AT3G02030, AT3G26820, PES2, AT5G41120, AT5G41130.
* Long-chain acyl-CoA => Long-chain alcohol. Reaction R10104: Long-chain acyl-CoA + 2 NADPH + 2 H+ <=> Long-chain alcohol + 2 NADP+ + CoA [EC 1.2.1.84]. Catalysed by alcohol-forming fatty acyl-CoA reductase (FAR, K13356); alcohol-forming fatty acyl-CoA reductase (acrB, K28138); alcohol-forming fatty acyl-CoA reductase (fcrA, K28139). Genes: human FAR2, FAR1; Arabidopsis MS2, FAR4, FAR5, FAR8, FAR6, CER4, FAR7, FAR1.
* Long-chain acyl-CoA => Long-chain alcohol. Reaction R13539: Long-chain acyl-CoA + 2 NADH + 2 H+ <=> Long-chain alcohol + 2 NAD+ + CoA [EC 1.2.1.108]. Catalysed by alcohol-forming fatty acyl-CoA reductase (NADH) (FAR, K28384).

Name of this pathway: Cutin, suberine and wax biosynthesis
KEGG reference pathway map00073
Class: Metabolism > Lipid metabolism

[Related pathways]
* Fatty acid elongation (map00062)
* Phenylpropanoid biosynthesis (map00940)
* Biosynthesis of unsaturated fatty acids (map01040)

[Cross-references]
* GO: 0010143 0010345 0010025

[References]
* Li F et al. Identification of the wax ester synthase/acyl-coenzyme A: diacylglycerol acyltransferase WSD1 required for stem wax ester biosynthesis in Arabidopsis. Plant Physiol 148:97-107 (2008) doi:10.1104/pp.108.123471
* Shepherd T and Wynne Griffiths D. The effects of stress on plant cuticular waxes. New Phytol 171:469-99 (2006) doi:10.1111/j.1469-8137.2006.01826.x
* Raffaele S et al. Very long chain fatty acid and lipid signaling in the response of plants to pathogens. Plant Signal Behav 4:94-9 (2009) doi:10.4161/psb.4.2.7580
* Kurdyukov S et al. Genetic and biochemical evidence for involvement of HOTHEAD in the biosynthesis of long-chain alpha-,omega-dicarboxylic fatty acids and formation of extracellular matrix. Planta 224:315-29 (2006) doi:10.1007/s00425-005-0215-7
* King A et al. Cuticular wax biosynthesis in petunia petals: cloning and characterization of an alcohol-acyltransferase that synthesizes wax-esters. Planta 226:381-94 (2007) doi:10.1007/s00425-007-0489-z
* Pollard M et al. Building lipid barriers: biosynthesis of cutin and suberin. Trends Plant Sci 13:236-46 (2008) doi:10.1016/j.tplants.2008.03.003
* Li Y and Beisson F. The biosynthesis of cutin and suberin as an alternative source of enzymes for the production of bio-based chemicals and materials. Biochimie 91:685-91 (2009) doi:10.1016/j.biochi.2009.03.016
* PubMed ids linked to this entry: 16404574, 16866954, 17323080, 18440267, 18621978, 19344744, 19649180
